L-aspartate oxidase (nadB, b2574, UniProt P10902); also called LASPO, Quinolinate synthase B

Organism: Escherichia coli K-12 MG1655
EC: 1.4.3.16, 1.5.99.-
Location: Cytoplasm
General function: Involved in electron carrier activity
Specific function: Catalyzes the oxidation of L-aspartate to iminoaspartate

Reactions:
L-Aspartic acid + Water + Oxygen => Oxalacetic acid + Ammonia + Hydrogen peroxide

Pathways:
Alanine, aspartate and glutamate metabolism (ec00250); Metabolic pathways (eco01100); Nicotinate and nicotinamide metabolism (ec00760)

Metabolites:
Ammonia; Fumaric acid; Hydrogen ion; Hydrogen peroxide; Iminoaspartic acid; L-Aspartic acid; Menaquinol 8; Oxalacetic acid; Oxygen; Succinic acid; Ubiquinol-8; Ubiquinone-8; Water

Gene Ontology:
Component: cell part; cytoplasm; intracellular part
Function: aspartate oxidase activity; catalytic activity; electron carrier activity; L-aspartate oxidase activity; oxidoreductase activity; oxidoreductase activity, acting on the CH-NH2 group of donors; oxidoreductase activity, acting on the CH-NH2 group of donors, oxygen as acceptor
Process: cellular metabolic process; coenzyme biosynthetic process; coenzyme metabolic process; cofactor metabolic process; metabolic process; NAD biosynthetic process; nicotinamide nucleotide biosynthetic process; oxidation reduction; pyridine nucleotide biosynthetic process

References:
PMID 9278503, PMID 2841129, PMID 16738553, PMID 10425677, PMID 2187483